ModelSEED biochemistry: EC 1.12.7

8 reactions.

rxn05759 | hydrogen:ferredoxin oxidoreductase | 2 H+ + 2 Reducedferredoxin <=> 2 Oxidizedferredoxin + H2 | EC 1.12.7.2, 1.12.99.-; KEGG R00019; also called (FeFe)-hydrogenase; Reduced ferredoxin:H+ oxidoreductase; reduced ferredoxin:H+ oxidoreductase; not balanced as written (CI:2)
rxn19908 | bidirectional hydrogenase | H2 + Oxidized-ferredoxins <=> 2 H+ + Reduced-ferredoxins | EC 1.12.7.2; MetaCyc HYDROG-RXN; also called H2 oxidizing hydrogenase; H2 producing hydrogenase [ambiguous]; ferredoxin hydrogenase; hydrogen-lyase [ambiguous]; not balanced as written (CI:1)
rxn19909 | bidirectional hydrogenase | H2 + Oxidized-ferredoxins <=> 2 H+ + Reduced-ferredoxins | EC 1.12.7.2; MetaCyc HYDROG-RXN; also called H2 oxidizing hydrogenase; H2 producing hydrogenase [ambiguous]; ferredoxin hydrogenase; hydrogen-lyase [ambiguous]; not balanced as written (CI:1); obsolete duplicate of rxn19908, rxn38154, rxn38155
rxn34234 | (FeFe)-hydrogenase | 2 H+ + 2 Reducedferredoxin <=> 2 Oxidizedferredoxin + H2 | EC 1.12.7.2, 1.12.99.-; KEGG R00019; also called Reduced ferredoxin:H+ oxidoreductase; hydrogen:ferredoxin oxidoreductase; reduced ferredoxin:H+ oxidoreductase; not balanced as written (CI:2); obsolete duplicate of rxn05759, rxn35454
rxn35454 | (FeFe)-hydrogenase, mitochondria | 2 H+ + 2 Reducedferredoxin <=> 2 Oxidizedferredoxin + H2 | EC 1.12.7.2, 1.12.99.-; KEGG R00019; also called (FeFe)-hydrogenase; Reduced ferredoxin:H+ oxidoreductase; hydrogen:ferredoxin oxidoreductase; reduced ferredoxin:H+ oxidoreductase; not balanced as written (CI:2); obsolete duplicate of rxn05759, rxn34234
rxn38154 | HYDROG-RXN.e | H2 + Oxidized-ferredoxins <=> 2 H+ + Reduced-ferredoxins | EC 1.12.7.2; MetaCyc HYDROG-RXN; also called H2 oxidizing hydrogenase; H2 producing hydrogenase [ambiguous]; bidirectional hydrogenase; ferredoxin hydrogenase; not balanced as written (CI:1); obsolete duplicate of rxn19908, rxn19909, rxn38155
rxn38155 | HYDROG-RXN.w | H2 + Oxidized-ferredoxins <=> 2 H+ + Reduced-ferredoxins | EC 1.12.7.2; MetaCyc HYDROG-RXN; also called H2 oxidizing hydrogenase; H2 producing hydrogenase [ambiguous]; bidirectional hydrogenase; ferredoxin hydrogenase; not balanced as written (CI:1); obsolete duplicate of rxn19908, rxn19909, rxn38154
rxn45849 | unnamed reaction | H2 + 2 Oxidized-ferredoxins <=> 2 H+ + 2 Reduced-ferredoxins | EC 1.12.7.2; MetaCyc HYDROG-RXN